# TPP regulon

Organism: Silicibacter pomeroyi DSS-3
Source: RegPrecise 3
Regulator type: RNA regulatory element
Size: 10 genes in 1 operons
Method: comparative genomics reconstruction; positions are relative to the first gene's start codon

Regulated operons:
- thiD-thiO-thiS-thiG-thiE-thiF-thiY-tenA-thiZ-thiX. Element: GCCAACCGTTGGGGT... at -148 (score 78.2). Genes: thiD (SPO0045): Phosphomethylpyrimidine kinase (EC 2.7.4.7); thiO (SPO0046): Glycine oxidase ThiO (EC 1.4.3.19); thiS (SPO0046.1): Sulfur carrier protein ThiS; thiG (SPO0047): Thiazole biosynthesis protein ThiG; thiE (SPO0048): Thiamin-phosphate pyrophosphorylase (EC 2.5.1.3); thiF (SPO0049): Thiamine biosynthesis protein ThiF; thiY (SPO0050): Hydroxymethylpyrimidine ABC transporter, substrate-binding component; tenA (SPO0051): Thiaminase II (EC 3.5.99.2); thiZ (SPO0052): Hydroxymethylpyrimidine ABC transporter, ATPase component; thiX (SPO0053): Hydroxymethylpyrimidine ABC transporter, transmembrane component.

Biological process: Thiamine biosynthesis
Effector: Thiamine pyrophosphate
Regulator family: RF00059
Regulog: TPP - Rhodobacterales
